Pitpnm2, phosphatidylinositol transfer protein, membrane-associated 2 (Macaca mulatta)

Lipid-related gene in the LIPID MAPS Proteome Database (LMP013245). Gene ID 304474.

Alternate names: membrane-associated phosphatidylinositol transfer protein 2;
Map Location: 12q15